7-mercaptoheptanoic acid (cpd15827) in ModelSEED biochemistry

formula C7H13O2S, charge -1, mass 161.0; SMILES O=C([O-])CCCCCCS; InChIKey AZJTUYPIWZAMTM-UHFFFAOYSA-M

Synonyms: 7-mercaptoheptanoate

KEGG C16593; MetaCyc CPD-349; BiGG 7mhp

Formed in:
- NADH + H+ + L-Cysteine + 7-oxoheptanoic acid <=> NAD + L-Serine + 7-mercaptoheptanoic acid (rxn10424)
- 3 H+ + H2S + 7-oxoheptanoic acid <=> H2O + 7-mercaptoheptanoic acid (rxn20684)
- H2S + 7-oxoheptanoic acid + Donor-H2 <=> H2O + 7-mercaptoheptanoic acid + Acceptor (rxn47224)
Consumed in:
- ATP + L-Threonine + 7-mercaptoheptanoic acid <=> ADP + Phosphate + H+ + 7-mercaptoheptanoylthreonine (rxn10425)
- 7-mercaptoheptanoic acid => 7-oxoheptanoic acid (rxn40206)